Reaction: H(+) (MNXM1) + pyrroloquinoline quinone (MNXM601) + 2 H2O2 (MNXM732620) + 2 H2O (WATER) = 6-(2-amino-2-carboxyethyl)-7,8-dioxo-1,2,3,4,7,8-hexahydroquinoline-2,4-dicarboxylate (MNXM3877) + 3 O2 (MNXM735438)
Mass and charge balanced.

The same reaction in each source database:
- KEGG: 6-(2-Amino-2-carboxyethyl)-7,8-dioxo-1,2,3,4,7,8-hexahydroquinoline-2,4-dicarboxylate + 3 Oxygen <=> PQQ + 2 Hydrogen peroxide + 2 H2O
- MetaCyc: 6-(2-amino-2-carboxyethyl)-7,8-dioxo-1,2,3,4,7,8-hexahydroquinoline 2,4-dicarboxylate + 3 dioxygen => pyrroloquinoline quinone + 2 hydrogen peroxide + 2 H2O + H+
- Rhea: 6-(2-amino-2-carboxyethyl)-7,8-dioxo-1,2,3,4,7,8-hexahydroquinoline-2,4-dicarboxylate + 3 O2 = pyrroloquinoline quinone + 2 H2O2 + 2 H2O + H(+)
- ModelSEED: 3 O2 + 6-(2-Amino-2-carboxyethyl)-7,8-dioxo-1,2,3,4,7,8-hexahydroquinoline- 2,4-dicarboxylate = 2 H2O + 2 H2O2 + H+ + Pyrroloquinoline-quinone

Names: 6-(2-amino-2-carboxyethyl)-7,8-dioxo-7,8-dihydroquinoline-2,4-dicarboxylate:oxygen oxidoreductase (cyclizing); 6-(2-Amino-2-carboxyethyl)-7,8-dioxo-7,8-dihydroquinoline-2,4-dicarboxylate:oxygen oxidoreductase (cyclizing); R07353; pyrroloquinoline-quinone synthase
EC numbers: 1.3.3.11 (pyrroloquinoline-quinone synthase)
Source identifiers: KEGG R07353, MetaCyc RXN-11181, Rhea 10692, ModelSEED rxn11680
MetaNetX MNXR111016
